MNXR187229: glutathione gamma-glutamate hydrolase

Reaction: L-glutamate + S-(1-hydroxyhexan-3-yl)-L-cysteinylglycine = 3-(glutathion-S-yl)-hexan-1-ol + H2O
Mass and charge balanced.
Compounds:
- L-glutamate (MNXM741173; chebi:29985), C5H8NO4, charge -1, SMILES [NH3+][C@@H](CCC(=O)[O-])C(=O)[O-]
- S-(1-hydroxyhexan-3-yl)-L-cysteinylglycine (MNXM818957; metacycM:CPD-21134), C11H22N2O4S, charge 0, SMILES CCCC(CCO)SC[C@H]([NH3+])C(=O)NCC(=O)[O-]
- 3-(glutathion-S-yl)-hexan-1-ol (MNXM819015; metacycM:CPD-21241), C16H28N3O7S, charge -1, SMILES CCCC(CCO)SC[C@H](NC(=O)CC[C@H]([NH3+])C(=O)[O-])C(=O)NCC(=O)[O-]
- H2O (WATER; mnx:WATER), H2O, charge 0, SMILES [H]O[H]
EC numbers: 3.4.19.13 (glutathione gamma-glutamate hydrolase)

The same reaction in each source database:
- MetaCyc RXN-19627: 3-(glutathion-S-yl)-hexan-1-ol + H2O => S-(1-hydroxyhexan-3-yl)-L-cysteinylglycine + L-glutamate
- ModelSEED rxn47031: H2O + 3-(glutathion-S-yl)-hexan-1-ol = L-Glutamate + 3-sulfanylhexan-1-ol-[CysGly] conjugate
